LANII-287, LANII-286, LANII-916 biosynthetic gene cluster from Aureimonas mangrovi Aurantimonadaceae  M344 (MIBiG BGC0003092)

Organism: Aureimonas mangrovi Aurantimonadaceae  M344 (NCBI taxon 2758041)
Biosynthetic class: ribosomal, RiPP (RiPP type Lanthipeptide)
Locus: CP059692.1, positions 1-15558. Evidence linking the locus to the compound: Heterologous expression [doi:10.1038/s41564-023-01524-6]; Correlation of genomic and metabolomic data [doi:10.1038/s41564-023-01524-6]
Annotation: completeness complete, quality low, entry retired (validation failed).

Compounds
LANII-287: bioactivity: antibacterial at 4.5 micromolar; structure evidence: MS/MS [doi:10.1038/s41564-023-01524-6]; NMR [doi:10.1038/s41564-023-01524-6]
LANII-286: bioactivity: antibacterial at 18.0 micromolar; structure evidence: MS/MS [doi:10.1038/s41564-023-01524-6]
LANII-916: bioactivity: antibacterial at 9.2 micromolar; structure evidence: MS/MS [doi:10.1038/s41564-023-01524-6]

References: doi:10.1038/s41564-023-01524-6